Reaction: Pentosan + H2O <=> Pentosan + D-Xylose
KEGG reaction R04937

Equation
Pentosan + H2O <=> Pentosan + D-Xylose

Compounds
H2O (C00001, H2O)
D-Xylose (C00181, C5H10O5)
Pentosan (C06016)

Enzymes
(EC 3.2.1.-)
